linoleic acid hydroperoxide
Ovis aries, Comparative Toxicogenomics Database, MeSH C008285

Interactions in context:
- GSTA1 protein affects the metabolism of linoleic acid hydroperoxide (PMID 11716762)
